The endocrine loops between bone and pancreas, and adipose tissue
Osteocalcin as a hormone regulating glucose metabolism. Ippei Kanazawa. World J Diabetes. 2015 Dec 25;6(18):1345-1354. PMC4689779, Figure 4

Schematic representation of the endocrine loops between bone and pancreas, and adipose tissue. Insulin signaling stimulates the expression of osteocalcin and osteoblastic differentiation via inhibiting Twist2, an inhibitor of Runx2, as well as FoxO1, resulting in accumulation of carboxylated osteocalcin in bone matrix. Adiponectin also stimulates osteocalcin expression and the differentiation of osteoblasts via AMP-activated protein kinase (AMPK) signaling pathway. Both insulin and adiponectin activate osteoclasts and accelerate bone turnover via increasing the ratio of RANKL/OPG. Activated osteoclasts decarboxylate bone matrix-embedded osteocalcin, and then undercarboxylated osteocalcin (ucOC) is released into the circulation. UcOC stimulates the expression of insulin in pancreas and of adiponectin in adipose tissue. OST-PTP: Osteotesticular protein tyrosine phosphatase; IR: Insulin receptor.

Automatic matches of the figure's words to Homo sapiens gene names (unchecked): TWIST2, ADIPOQ, PRKAA1, PRKAG3, TNFRSF11B, PRKAA2, PRKAG1, PRKAG2, RUNX2, PRKAB1, TNFSF11, PRKAB2
